Deferoxamine
organism not stated, Comparative Toxicogenomics Database, MeSH D003676

Deferoxamine results in increased expression of mRNA:
- PGK1, SOD2 (PMID 23958427)

Deferoxamine results in increased expression of protein:
- IREB2 (PMID 12972033)

Interactions in context:
- TRAP1 protein inhibits the reaction [Deferoxamine results in increased expression of CAV1 protein] (PMID 16927372)
- Deferoxamine inhibits the reaction [ferrous chloride results in increased hydroxylation of EPAS1 protein] (PMID 12606543)
- [Deferoxamine inhibits the reaction [ferrous chloride results in increased hydroxylation of EPAS1 protein]] inhibits the reaction [EPAS1 protein binds to VHL protein] (PMID 12606543)
- Deferoxamine inhibits the reaction [Hemin results in decreased expression of IREB2 protein] (PMID 12972033)
- Deferoxamine inhibits the reaction [Nitroprusside results in decreased expression of IREB2 protein] (PMID 12972033)
- TRAP1 protein inhibits the reaction [Deferoxamine results in increased abundance of Reactive Oxygen Species] (PMID 16927372)

Effects on cell and tissue processes:
- Deferoxamine inhibits the reaction [allyl alcohol results in increased cell death], in Hepatocytes, Cells, Cultured (PMID 3421708)
- Deferoxamine inhibits the reaction [Diquat results in increased cell death], in Hepatocytes, Cells, Cultured, Microsomes (PMID 3505239)
- [CSF1R protein co-treated with Deferoxamine] results in decreased cellular metabolic process, in Bone Marrow, Macrophages, Cells, Cultured (PMID 31238089)
- TNFSF11 protein promotes the reaction [[CSF1R protein co-treated with Deferoxamine] results in decreased cellular metabolic process], in Bone Marrow, Macrophages, Cells, Cultured (PMID 31238089)
- CAT protein inhibits the reaction [Deferoxamine results in increased histamine secretion mediated by immunoglobulin], in Peritoneum, Mast Cells (PMID 6188682)
- SOD1 protein inhibits the reaction [Deferoxamine results in increased histamine secretion mediated by immunoglobulin], in Peritoneum, Mast Cells (PMID 6188682)
- Deferoxamine affects membrane lipid catabolic process (PMID 6830329)
- Deferoxamine inhibits the reaction [allyl alcohol results in increased membrane lipid catabolic process], in Hepatocytes, Cells, Cultured (PMID 3421708)
- Deferoxamine inhibits the reaction [Diquat results in increased membrane lipid catabolic process], in Hepatocytes, Cells, Cultured, Microsomes (PMID 3505239)
- Deferoxamine inhibits the reaction [[Doxorubicin co-treated with Iron] results in increased membrane lipid catabolic process] (PMID 8401398)
- Deferoxamine results in decreased membrane lipid catabolic process (PMID 6685307)
- Deferoxamine inhibits the reaction [[CSF1R protein co-treated with TNFSF11 protein] results in increased osteoclast differentiation], in Bone Marrow, Macrophages, Cells, Cultured (PMID 31238089)
- TF protein inhibits the reaction [Deferoxamine inhibits the reaction [[CSF1R protein co-treated with TNFSF11 protein] results in increased osteoclast differentiation]], in Bone Marrow, Macrophages, Cells, Cultured (PMID 31238089)
- Deferoxamine results in increased sequestering of iron ion (PMID 34401974)
